Pathway figure: AAI can activate TGFB/Smad-independent signaling pathways to cause abnormal cell proliferation
Paper: Nephrotoxicity of Herbal Medicine and Its Prevention. Xiaofen Xu, et al. Front Pharmacol. 2020;11:569551. PMC7593559, F2
Text mining of the figure suggests these Homo sapiens genes: EGFR, TGFBR2, TGFBR1, GRB2, SMAD2, SMAD3, SMAD4, IL18, BCL2, CYP1A1, CYP1A2

Caption: AAI can activate TGF-β/Smad-independent signaling pathways to cause abnormal cell proliferation. This effect results in the production of a large amount of ECM, which can aggravate the degree of renal fibrosis. In addition, AAI can cause P53 gene mutations in the nucleus. Geniposide can increase ROS in vivo, thereby damaging oxidative phosphorylation and subsequently leading to apoptosis. Mercury can combine with biological macromolecules on the cell membrane, improve mitochondrial permeability, release Cyt-c, enhance oxidation, and cause apoptosis. Emodin can inhibit the phosphorylation of ERK1/2, thus triggering apoptosis. Esculentoside A can cause cell inflammation through the NF-κB signaling pathway.
